N(7)-methylguanine-tRNA biosynthesis in Nitrosomonas eutropha (strain DSM 101675 / C91 / Nm57)

Class: tRNA modification

Member: tRNA (guanine-N(7)-)-methyltransferase, gene trmB (Neut_0322), UniProt Q0AJ68, EC 2.1.1.33
  guanosine(46) in tRNA + S-adenosyl-L-methionine = N(7)-methylguanosine(46) in tRNA + S-adenosyl-L-homocysteine [RHEA:42708]
  Evidence for the pathway: by sequence model
